A biochemical reaction

Equation:
NADP+ <=> 2'-Phospho-cyclic ADP-ribose + Nicotinamide + H+

Compounds:
  NADP+ (C00006, C21H29N7O17P3)
  H+ (C00080, H)
  Nicotinamide (C00153, C6H6N2O)
  2'-Phospho-cyclic ADP-ribose (C20742, C15H22N5O16P3)

Substrate-product pairs:
  NADP+ / Nicotinamide (RC00033)
  NADP+ / 2'-Phospho-cyclic ADP-ribose (RC03216)

This reaction is NADP+ nicotinamide-lyase (2'-phospho-cyclic-ADP-ribose-forming).
KEGG reaction R10631

Enzymes:
  2'-phospho-ADP-ribosyl cyclase/2'-phospho-cyclic-ADP-ribose transferase (EC 2.4.99.20)

Orthologs:
  ADP-ribosyl cyclase 1 (CD38, K01242): human BST1, CD38
  ADP-ribosyl cyclase 2 (BST1, CD157, K18152): human BST1

Cross-references:
  RHEA: 38606
